EC 1.14.19.13: acyl-CoA 15-desaturase (BRENDA)
Synonyms: DELTA-12/DELTA-15 desaturase, DELTA15 desaturase, DELTA15D, DES3, omega-3 desaturase
MetaCyc pathways: sorgoleone biosynthesis

Xue, Z.; He, H.; Hollerbach, D.; Macool, D.J.; Yadav, N.S.; Zhang, H.; Szostek, B.; Zhu, Q. Identification and characterization of new DELTA-17 fatty acid desaturases (2013), Appl. Microbiol. Biotechnol., 97, 1973-1985.
Organisms: Fusarium verticillioides
Natural substrates and products: (9Z,12Z)-hexadeca-9,12-dienoyl-CoA + reduced acceptor + O2 -> (9Z,12Z)-hexadeca-9,12,15-trienoyl-CoA + acceptor + H2O
Cloning: expressed in Yarrowia lipolytica
Names used: DELTA-12/DELTA-15 desaturase; DELTA15D; omega-3 desaturase

Pan, Z.; Rimando, A.; Baerson, S.; Fishbein, M.; Duke, S. Functional characterization of desaturases involved in the formation of the terminal double bond of an unusual 16:3DELTA9,12,15 fatty acid isolated from Sorghum bicolor root hairs (2007), J. Biol. Chem., 282, 4326-4335.
Organisms: Sorghum bicolor
Natural substrates and products: (9Z,12Z)-hexadeca-9,12-dienoyl-CoA + reduced acceptor + O2 -> (9Z,12Z)-hexadeca-9,12,15-trienoyl-CoA + acceptor + H2O (the double bond introduced by the enzyme occurs between carbons 15 and 16 resulting in a terminal double bond aliphatic chain)
Source tissue: root hair
Cloning: expressed in Saccharomyces cerevisiae InvSc1 cells
Names used: DELTA15 desaturase; DES3

Kotajima, T.; Shiraiwa, Y.; Suzuki, I. Functional screening of a novel DELTA15 fatty acid desaturase from the coccolithophorid Emiliania huxleyi (2014), Biochim. Biophys. Acta, 1842, 1451-1458 .
Organisms: Emiliania huxleyi, Emiliania huxleyi CCMP1516
Protein: R1FY33 [Emiliania huxleyi, Emiliania huxleyi CCMP1516]
Function: metabolism (the enzyme is is thought to be involved in 18:5n-3 biosynthesis) [Emiliania huxleyi]; the enzyme contains a putative transit sequence for localization in chloroplasts and a DELTA6 desaturase-like domain, but it does not contain a cytochrome b5 domain nor typical His-boxes found in DELTA15 desaturases [Emiliania huxleyi]
Localisation: chloroplast [Emiliania huxleyi]
Cloning: gene EhDES15, DNA and amino acid sequence determination and analysis, sequence comparisons and phylogenic analysis, a codon-optimized EhDES15 gene lacking the 74 amino acid peptide serving as putative bipartite signal and transit peptides at the N-terminus is synthesized and expressed heterologously Synechocystis sp. PCC 6803 cells under control of the trc promoter leading to increased level of n-3 fatty acid species,which are produced at only low levels in wild-type cyanobacterial cells grown at 30°C, semi-quantitative PCR expression analysis. Expression of gene EhDES15 in a Synechocystis mutant lacking the desB gene causes accumulation of 18:3n-3 and 18:4n-3 in the transformed cells [Emiliania huxleyi]
Names used: DELTA15 desaturase [Emiliania huxleyi]; DELTA15 fatty acid desaturase [Emiliania huxleyi]; EhDES15 [Emiliania huxleyi]

Cui, J.; He, S.; Ji, X.; Lin, L.; Wei, Y.; Zhang, Q. Identification and characterization of a novel bifunctional DELTA12/DELTA15-fatty acid desaturase gene from Rhodosporidium kratochvilovae (2016), Biotechnol. Lett., 38, 1155-1164 .
Organisms: Rhodotorula kratochvilovae, Rhodotorula kratochvilovae YM25235
Protein: A0A024B710 (isolated from Chenghai Lake in Yunnan, China) [Rhodotorula kratochvilovae, Rhodotorula kratochvilovae YM25235]
Natural substrates and products: the enzyme produces linoleic acid and alpha-linolenic acid, overview [Rhodotorula kratochvilovae, Rhodotorula kratochvilovae YM25235]
Substrates and products: (9Z,12Z)-hexadeca-9,12-dienoyl-CoA + reduced acceptor + O2 -> (9Z,12Z,15Z)-hexadeca-9,12,15-trienoyl-CoA + acceptor + 2 H2O [Rhodotorula kratochvilovae, Rhodotorula kratochvilovae YM25235]; absence of desaturation activity of RKD12 for C16 substrates [Rhodotorula kratochvilovae, Rhodotorula kratochvilovae YM25235]
Function: evolution (bifunctional DELTA12/DELTA15-desaturases are widely found in fungi species belonging to Ascomycota and Basidiomycota. Enzyme RKD12 shares higher homology to the Cop-odeA, it only exhibits DELTA12 and DELTA15 desaturation activity on C18 substrates without preference) [Rhodotorula kratochvilovae]; physiological function (for better adaptation to low temperatures, Rhodosporidium kratochvilovae YM25235 may have evolved some adaptative mechanisms that might include the alteration of unsaturation levels of fatty acids in membrane lipids involving the enzyme) [Rhodotorula kratochvilovae]
Expression: up-regulated (a culture temperature downshift from 28°C to 15°C induces the enzyme) [Rhodotorula kratochvilovae]
Subunits: x * 50600, about, sequence calculation [Rhodotorula kratochvilovae]
Cloning: gene RKD12, DNA and amino acid sequence determination and analysis, sequence comparisons and phylogenetic analysis, quantitative real-time PCR enzyme expression analysis, recombinant expression in Saccharomyces cerevisiae [Rhodotorula kratochvilovae]
Names used: bifunctional DELTA12/DELTA15-fatty acid desaturase [Rhodotorula kratochvilovae]; DELTA12-desaturase [Rhodotorula kratochvilovae]; cf. EC 1.14.19.45 [Rhodotorula kratochvilovae]; RKD12 [Rhodotorula kratochvilovae]

Rodriguez-Rodriguez, M.; Salas, J.; Venegas-Caleron, M.; Garces, R.; Martinez-Force, E. Molecular cloning and characterization of the genes encoding a microsomal oleate DELTA12 desaturase (CsFAD2) and linoleate DELTA15 desaturase (CsFAD3) from Camelina sativa (2016), Ind. Crops Prod., 89, 405-415 .
Organisms: Camelina sativa
Protein: A0A059V6T7, A0A059V8B3, A0A059V8R1 (A0A059V6T7: FAD3-2; A0A059V8B3: FAD3-3; A0A059V8R1: FAD3-1)
Metals and ions: Fe2+ (two Fe2+ ions bound in the His box)
Function: evolution (three different copies of the genes FAD2 and FAD3 are identified, which contain three histidine rich motifs (HXCGHX, HRXHH andHVXHH) and six highly conserved transmembrane domains. Comparing their sequences, the CsFAD2copies accommodate four conservative changes (E36D, R48H, V97A, and A177P) and two semi-conservative ones (V63I and L249M), whereas only one semi-conservative change (A327S) is detected in CsFAD3 but with two extra amino acids (H147 and G148))
Localisation: endoplasmic reticulum; membrane (integral membrane enzyme); microsome
Source tissue: cotyledon; hypocotyl; leaf; root; seed (developing, high expression level, particularly from 6 to 12 days after flowering and from 18 to 24 days after flowering, corresponding with the phases of seed expansion and oil accumulation respectively); seed (developing, high expression level, particularly from 6 to 12 days of flowering and from 18 to 24 days of flowering, corresponding with the phases of seed expansion and oil accumulation respectively)
Subunits: x * 44300, about, sequence calculation; x * 44400, about, sequence calculation; x * 44500, about, sequence calculation
pI: 8.4 (sequence calculation)
Cloning: gene CsFAD3, variant FAD3-1, DNA and amino acid sequence determination and analysis, genetic structure, sequence comparisons and phylogenetic analysis, quantitative real-time PCR enzyme expression analysis, subcloning in Escherichia coli strain XL1-Blue, and functional recombinant expression in Saccharomyces cerevisiae strain W303-1A. The conversion driven by recombinant CsFAD3 is enhanced 5fold at 22°C compared to 30°C, although it is not able to desaturate 16:2DELTA9,12. Fatty acid composition of Saccharomyces cerevisiae cells overexpressing CsFAD3 microsomal desaturase and grown at two different temperatures, overview; gene CsFAD3, variant FAD3-2, DNA and amino acid sequence determination and analysis, genetic structure, sequence comparisons and phylogenetic analysis, quantitative real-time PCR enzyme expression analysis, subcloning in Escherichia coli strain XL1-Blue, and functional recombinant expression in Saccharomyces cerevisiae strain W303-1A. The conversion driven by recombinant CsFAD3 is enhanced 5fold at 22°C compared to 30°C, although it is not able to desaturate 16:2DELTA9,12. Fatty acid composition of Saccharomyces cerevisiae cells overexpressing CsFAD3 microsomal desaturase and grown at two different temperatures, overview; gene CsFAD3, variant FAD3-3, DNA and amino acid sequence determination and analysis, genetic structure, sequence comparisons and phylogenetic analysis, quantitative real-time PCR enzyme expression analysis, subcloning in Escherichia coli strain XL1-Blue, and functional recombinant expression in Saccharomyces cerevisiae strain W303-1A. The conversion driven by recombinant CsFAD3 is enhanced 5fold at 22°C compared to 30°C, although it is not able to desaturate 16:2DELTA9,12. Fatty acid composition of Saccharomyces cerevisiae cells overexpressing CsFAD3 microsomal desaturase and grown at two different temperatures, overview
Names used: CsFAD3; FAD3; FAD3-1; FAD3-2; FAD3-3; linoleate DELTA15desaturase

Bielecka, M.; Kaminski, F.; Adams, I.; Poulson, H.; Sloan, R.; Li, Y.; Larson, T.R.; Winzer, T.; Graham, I.A. Targeted mutation of DELTA12 and DELTA15 desaturase genes in hemp produce major alterations in seed fatty acid composition including a high oleic hemp oil (2014), Plant Biotechnol. J., 12, 613-623 .
Organisms: Cannabis sativa
Protein: A0A088MER7
Natural substrates and products: the FAD3 enzyme is responsible for the DELTA15 desaturation of linoleic acid (18:2DELTA9,12) to alpha-linolenoic acid (18:3DELTA9,12,15) and of gamma-linolenic acid (18:3DELTA6,9,12) to stearidonic acid (18:4DELTA6,9,12,15). CSFAD3A acts as a DELTA15 desaturase in vivo as well as in a heterologous host
Function: evolution (all members of the CSFAD3 subclass contain eight exons and seven introns within the gene. Evolutionary relationship of Cannabis sativa putative desaturases, overview); hemp seeds contain three DELTA15 desaturases, FAD3A is the major DELAT15 desaturase in hemp seed; physiological function (the FAD3 enzyme is responsible for the DELTA15 desaturation of linoleic acid (18:2DELTA9,12) to alpha-linolenoic acid (18:3DELTA9,12,15))
Localisation: endoplasmic reticulum; membrane (membrane-bound); microsome
Source tissue: embryo; leaf; expression of CSFAD3A in both leaves and embryos, it is induced during seed development peaking at the FND stage where it is about 14 times higher than levels in young leaves, quantitative RT-PCR expression analysis; seed (developing)
Cloning: gene FAD3A, quantitative RT-PCR enzyme expression analysis, recombinant expression in Saccharomyces cerevisiae, CSFAD3A produces 18:2DELTA9,15 from endogenous 18:1DELTA9 when expressed in Saccharomyces cerevisiae
Names used: CSFAD3A; DELTA 15 desaturase; DELTA15 desaturase; FAD3A

Bucek, A.; Matouskova, P.; Sychrova, H.; Pichova, I.; Hruskova-Heidingsfeldova, O. DELTA12-Fatty acid desaturase from Candida parapsilosis is a multifunctional desaturase producing a range of polyunsaturated and hydroxylated fatty acids (2014), PLoS ONE, 9, e93322 .
Organisms: Candida parapsilosis, Candida parapsilosis CP-69
Protein: cpFAD2 (C3W956), cpFAD3 (C3W957) [Candida parapsilosis, Candida parapsilosis CP-69]
Natural substrates and products: analysis of content in polyunsaturated and hydroxylated fatty acids in the cells, mass spectrometric analysis, overview [Candida parapsilosis, Candida parapsilosis CP-69]
Substrates and products: recombinant CpFad3 produces DELTA15-polyunsaturated fatty acids, i.e., alpha-linolenic acid (DELTA9,DELTA12,DELTA15-18:3) and hexadecatrienoic acid with an unusual terminal double bond (DELTA9,DELTA12,DELTA15-16:3), identified by GC/MS analysis [Candida parapsilosis, Candida parapsilosis CP-69]; unambiguous identification of the triunsaturated product of CpFad2 as DELTA9,DELTA12,DELTA15-16:3 with terminal (n-1) double bond by comparing its spectrum to that of DELTA9,DELTA12,DELTA15-16:3 methylester. The major products of recombinant CpFad2 are linoleic and hexadecadienoic acid (DELTA9,DELTA12-16:2), accompanied by alpha-linolenic acid and hexadecatrienoic acid (DELTA9,DELTA12,DELTA15-16:3). Ricinoleic acid (12-hydroxy-9-octadecenoic acid) is an additional product of CpFad2 identified by GC/MS analysis [Candida parapsilosis, Candida parapsilosis CP-69]
Function: physiological function (DELTA12-fatty acid desaturase CpFAD2 from Candida parapsilosis is a multifunctional desaturase producing a range of DELTA12- and DELTA15-polyunsaturated and hydroxylated fatty acids) [Candida parapsilosis]; physiological function (DELTA12-fatty acid desaturase CpFAD3 from Candida parapsilosis is a DELTA15-desaturase producing DELTA15-polyunsaturated fatty acids, i.e., alpha-linolenic acid (DELTA9,DELTA12,DELTA15-18:3) and hexadecatrienoic acid with an unusual terminal double bond (DELTA9,DELTA12,DELTA15-16:3), overview) [Candida parapsilosis]
Cloning: gene FAD2, DNA and amino acid sequence determination and analysis, sequence comparisons and phylogenetic analysis, overexpression in Saccharomyces cerevisiae strain BY4741 supplemented with linoleic acid (DELTA9,DELTA12-18:2) and hexadecadienoic acid (DELTA9,DELTA12-16:2) leads to accumulation of DELTA15-PUFAs, i.e., alpha-linolenic acid (DELTA9,DELTA12,DELTA15-18:3) and hexadecatrienoic acid with an unusual terminal double bond (DELTA9,DELTA12,DELTA15-16:3) results in production of a range of DELTA12- and DELTA15-PUFAs. The major products of CpFad2 are linoleic and hexadecadienoic acid (DELTA9,DELTA12-16:2), accompanied by alpha-linolenic acid and hexadecatrienoic acid (DELTA9,DELTA12,DELTA15-16:3). Ricinoleic acid (12-hydroxy-9-octadecenoic acid) is an additional product of CpFad2 identified by GC/MS analysis [Candida parapsilosis]; gene FAD3, DNA and amino acid sequence determination and analysis, sequence comparisons and phylogenetic analysis, overexpression in Saccharomyces cerevisiae strain BY4741 supplemented with linoleic acid (DELTA9,DELTA12-18:2) and hexadecadienoic acid (DELTA9,DELTA12-16:2) leads to accumulation of DELTA15-PUFAs, i.e., alpha-linolenic acid (DELTA9,DELTA12,DELTA15-18:3) and hexadecatrienoic acid with an unusual terminal double bond (DELTA9,DELTA12,DELTA15-16:3) results in production of DELTA15-polyunsaturated fatty acids, i.e., alpha-linolenic acid (DELTA9,DELTA12,DELTA15-18:3) and hexadecatrienoic acid with an unusual terminal double bond (DELTA9,DELTA12,DELTA15-16:3), identified by GC/MS analysis [Candida parapsilosis]
Names used: CpFAD2 [Candida parapsilosis]; CpFAD3 [Candida parapsilosis]; DELTA12-fatty acid desaturase [Candida parapsilosis]; DELTA15-fatty acid desaturase [Candida parapsilosis]; cf. EC 1.14.19.45 [Candida parapsilosis]